microRNA: hsa-miR-521
Species: Homo sapiens
Database: miRTarBase
Content: experimentally tested microRNA to target interactions; genes are those of the organism named

Repressed targets with strong evidence (1):
- ERCC8 (ERCC excision repair 8, CSA ubiquitin ligase complex subunit): Western blot; PMID 18668526

Weak evidence from HITS-CLIP, PMID 19536157 (2):
SLC43A1, KANSL1

Weak evidence from HITS-CLIP, PMID 23824327 (13):
B4GALNT3, ELK4, FOXI2, IPCEF1, KLF7, KLHL40, LRRC55, MYLK4, PARN, PXDN, RHBDL3, RNF121, TRIM25

Weak evidence from PAR-CLIP, PMID 22012620 (1):
- AGAP9 (ArfGAP with GTPase domain, ankyrin repeat and PH domain 9)

Weak evidence from PAR-CLIP, PMID 22100165 (1):
- INPP5B (inositol polyphosphate-5-phosphatase B)

Weak evidence from PAR-CLIP, PMID 22291592 (1):
- GGACT (gamma-glutamylamine cyclotransferase)

Weak evidence from PAR-CLIP, PMID 23446348 (3):
- CARF (calcium responsive transcription factor)
- PHB2 (prohibitin 2)
- ADRM1 (ADRM1 26S proteasome ubiquitin receptor)

Weak evidence from PAR-CLIP, PMID 26701625 (1):
PLEKHM1

Weak evidence from PAR-CLIP, PMID 27292025 (1):
POFUT2
